Organism: Pseudomonas aeruginosa PAO1
Source: PAMDB

## Proteins
Cytidylate kinase (cmk, PA3163); Uracil phosphoribosyltransferase (upp, PA4646); Cytosine deaminase (codA, PA0437)

## Metabolites
Hydrogen ion; GDP; ATP; GTP; ADP; Water; Ammonium; phosphate; diphosphate; Uracil; Cytosine; α-D-ribose-1-phosphate; Cytidine; Uridine; 5-phospho-α-D-ribose 1-diphosphate; UMP; CMP; CDP; CTP

Pathway: salvage pathways of pyrimidine ribonucleotides (PWY0-163)